Curated chemical-gene interactions, Comparative Toxicogenomics Database
Organism: Notechis scutatus scutatus

Effects on cell and tissue processes:
- the compound results in decreased phospholipase A2 activity (PMID 27571102)

Compound: varespladib methyl (MeSH C545088)
